Compound: Dihydromonacolin L
KEGG compound C15536

Properties
  Formula: C19H30O3
  Exact mass: 306.2195
  Mol weight: 306.44

Cross-references
  CAS: 86827-77-2
  PubChem: 17396528
  KNApSAcK: C00018630
  NIKKAJI: J1.479.190F
